MNXR104488: Exchange of Sphingomyelin

Reaction: Sphingomyelin (homo sapiens) (MNXM5930) [side 1] = Sphingomyelin (homo sapiens) (MNXM5930) [side 2]
Mass and charge balanced. Transport between compartments.

The same reaction in each source database:
- BiGG EX_sphmyln_hs_e (Exchange of Sphingomyelin): Sphingomyelin (homo sapiens) [model boundary] = Sphingomyelin (homo sapiens) [extracellular]
- BiGG HMR_0771 (HMR 0771): Sphingomyelin (homo sapiens) [endoplasmic reticulum] = Sphingomyelin (homo sapiens) [cytosol]
- BiGG HMR_5249 (HMR 5249): Sphingomyelin (homo sapiens) [endoplasmic reticulum] = Sphingomyelin (homo sapiens) [lysosome]
- BiGG SPHMYLN_HsSECt (Transport of Sphingomyeline): Sphingomyelin (homo sapiens) [extracellular] = Sphingomyelin (homo sapiens) [cytosol]
- BiGG SPHMYLNte (Vesicle Transport of Sphingomyelin from Golgi to Extracellular): Sphingomyelin (homo sapiens) [extracellular] = Sphingomyelin (homo sapiens) [Golgi]
- BiGG SPHMYLNtg (Sphingomyelin intracellular transport): Sphingomyelin (homo sapiens) [Golgi] = Sphingomyelin (homo sapiens) [cytosol]
- BiGG SPHMYLNtl (Sphingomyelin intracellular transport): Sphingomyelin (homo sapiens) [lysosome] = Sphingomyelin (homo sapiens) [cytosol]
- VMH HMR_0771: sphingomyelin betaine [cytosol] => sphingomyelin betaine [endoplasmic reticulum]
- VMH HMR_5249: sphingomyelin betaine [lysosome] => sphingomyelin betaine [endoplasmic reticulum]
- VMH SPHMYLN_HsSECt: sphingomyelin betaine [cytosol] => sphingomyelin betaine [extracellular]
- VMH SPHMYLNte: sphingomyelin betaine [Golgi] => sphingomyelin betaine [extracellular]
- VMH SPHMYLNtg: sphingomyelin betaine [cytosol] => sphingomyelin betaine [Golgi]
- VMH SPHMYLNtl: sphingomyelin betaine [cytosol] => sphingomyelin betaine [lysosome]
